An enzyme class
Reactions measured:
- H2O + 4-Chlorobenzoyl-CoA <-> Cl- + 4-Hydroxybenzoyl-CoA

EC 3.8.1.7, 4-chlorobenzoyl-CoA dehalogenase (SABIO-RK enzyme)
Other names: 4-chlorobenzoyl CoA chlorohydrolase
Class: Hydrolases > Acting on halide bonds > In C-halide compounds